Dimethylallyl diphosphate biosynthesis in Francisella tularensis subsp. tularensis (strain FSC 198)

Class: Isoprenoid biosynthesis

Sub-pathway: dimethylallyl diphosphate from (2E)-4-hydroxy-3-methylbutenyl diphosphate
Step 1 of 1: 4-hydroxy-3-methylbut-2-enyl diphosphate reductase, gene ispH (FTF0833), UniProt Q14I06, EC 1.17.7.4
  isopentenyl diphosphate + 2 oxidized [2Fe-2S]-[ferredoxin] + H2O = (2E)-4-hydroxy-3-methylbut-2-enyl diphosphate + 2 reduced [2Fe-2S]-[ferredoxin] + 2 H(+) [RHEA:24488]
  dimethylallyl diphosphate + 2 oxidized [2Fe-2S]-[ferredoxin] + H2O = (2E)-4-hydroxy-3-methylbut-2-enyl diphosphate + 2 reduced [2Fe-2S]-[ferredoxin] + 2 H(+) [RHEA:24825]
  Cofactors: [4Fe-4S] cluster
  Function: Catalyzes the conversion of 1-hydroxy-2-methyl-2-(E)-butenyl 4-diphosphate (HMBPP) into a mixture of isopentenyl diphosphate (IPP) and dimethylallyl diphosphate (DMAPP). Acts in the terminal step of the DOXP/MEP pathway for isoprenoid precursor biosynthesis.
  Evidence for the pathway: by sequence model
